superpathway of thiamine pyrophosphate biosynthesis III (eukaryotes)

Organisms with evidence: Arabidopsis thaliana, Plasmodium falciparum, Saccharomyces cerevisiae
Source: PlantCyc 17.0

Identifier: THISYNARA-PWY
Pathway class: Thiamine Biosynthesis
Sub-pathways: thiazole component of thiamine pyrophosphate biosynthesis III; thiamine pyrophosphate biosynthesis IV (eukaryotes); 4-amino-2-methyl-5-diphosphomethylpyrimidine biosynthesis I
Expected taxonomic range: Alveolata; Fungi; Viridiplantae
References: PMID 15326535, 8432721, 9367751, 7961415, 11607160, 12943234, 10982425, 8541506, 9349287, 9700068, 8790291, 8771789, 15897230, 16912043, 11575719, 17611796

Summary:
General Background Thiamine diphosphate, also known as vitamin B1, is known to play a fundamental role in energy metabolism. It is an essential cofactor for a variety of enzymes such as transketolase, pyruvate dehydrogenase, pyruvate decarboxylase, and α-ketoglutarate dehydrogenase [PMID 15326535]. Its discovery followed from the original early research on the anti-beriberi factor found in rice bran. Beriberi, a neurological disease, was particularly prevalent in Asia, where the refining of rice resulted in the removal of the thiamine-containing husk. Thiamine is synthesized de novo by microorganisms, plants and some lower eukaryotes (e.g. Plasmodium), but not by higher eukaryotes, which must obtain it through their diet. About This Pathway The thiamine biosynthesis pathway illustrated here has been most extensively studied in the yeast Saccharomyces cerevisiae and the plant Arabidopsis thaliana col. Thiamine phosphate is formed by the coupling of two moieties, the pyrimidine 4-amino-2-methyl-5-(diphosphomethyl)pyrimidine and the thiazole 4-methyl-5-(2-phosphooxyethyl)thiazole, which are produced by two different pathways. In eukaryotes thiamine phosphate is first dephosphorylated intothiamine, which is diphosphorylated to thiamine diphosphate, the activive form of thiamine. The occurrence of thiamine triphosphate in plants has also been demonstrated; however the physiological function of that compound remains to be shown [PMID 12943234]. While many of the enzymes involved in eukaryotic thiamine biosynthesis have been identified, most of the enzymes have not been extensively characterized at a biochemical level. Moreover, several steps in the pathway require further clarification. For example, the source of the sulfur in thiazole has not been identified, and the gene encoding the putative TMP phosphatase has not been discovered. The subcellular compartmentalization of thiamine biosynthesis is also a subject of on-going investigation. The Arabidopsis proteins TH1, ThiC, and TH1 all localize to the chloroplasts [PMID 18048325, 18332905, 17174261, 11575719], but THI1 can also localize to the mitochondria [PMID 11575719]. The downstream TPK1 and TPK2 enzymes are both cytosolic in Arabidopsis [PMID 17611796], suggesting that intermediates in the vitamin B1 biosynthesis pathway may need to be transported out of organelles for thiamine diphosphate synthesis to be completed. In addition, because TPP is used as a cofactor for enzymes present in different organelles, TPP transporters likely exist as well [PMID 17611796].

Steps:
[4-amino-2-methyl-5-diphosphomethylpyrimidine biosynthesis I]
1. S-adenosyl-L-methionine + 5-amino-1-(5-phospho-β-D-ribosyl)imidazole => 4-amino-2-methyl-5-(phosphooxymethyl)pyrimidine + 5'-deoxyadenosine + L-methionine + formate + carbon monoxide + 3 H+ (EC 4.1.99.17; PYRIMSYN1-RXN)
   enzyme: 4-amino-2-methyl-5-hydroxymethylpyrimidine phosphate synthase [Arabidopsis thaliana], encoded by ThiC (AT2G29630); located in chloroplast, chloroplast stroma. Note: HMP-P synthase catalyzes the first step in one branch of the thiamine (vitamin B1) biosynthesis pathway in Arabidopsis. Plants lacking this enzyme die prematurely without exogenous thiamine supplementation [PMID 18332905, 18048325]. ThiC, the homolog from E.coli has been shown to perform this "remarkable rearrangement reaction" in vitro [PMID 15326535]. Under these conditions, ThiC can catalyze the conversion of 5-amino-1-(5-phospho-β-D-ribosyl)imidazole (AIR) to 4-amino-2-methyl-5-pyrimidinemethanol (HMP), but it is believed to produce 4-amino-2-methyl-5-(phosphooxymethyl)pyrimidine during thiamine biosynthesis in E.coli [PMID 15326535]. Full enzyme activity requires NADH, NADPH, and S-adenosyl-L-methionine (SAM). Despite the requirement for SAM, all of the carbon and nitrogen atoms in HMP appear to arise from AIR based on isotopic labeling studies, and SAM does not serve as a methyl donor or as as 5' deoxyadenosyl radical source [PMID 15326535]. The ability of HMP-P synthase from Arabidopsis to complement a thiC E.coli mutant suggests that it has the same biochemical function [PMID 18332905], but its activity and co-factor requirements have not been experimentally tested. HMP-P synthase is an Fe-S cluster protein that localizes to the stroma of the chloroplast [PMID 18048325]. There is evidence that the transcript level for this enzyme is reduced in the presence of thiamine pyrophosphate (TPP) through the operation of a riboswitch present in the 3' UTR of the ThiC mRNA. Binding of TPP appears to alter the RNA folding pattern, change the 3' processing pattern, and reduce ThiC transcript stability [PMID 17993623]. This ThiC 3' UTR regulatory region seems to be conserved across a number of plant species [PMID 17993623].
2. 4-amino-2-methyl-5-(phosphooxymethyl)pyrimidine + ATP => 4-amino-2-methyl-5-(diphosphooxymethyl)pyrimidine + ADP (EC 2.7.4.7; PYRIMSYN3-RXN)
   enzyme: 4-amino-2-methyl-5-hydroxymethylpyrimidine phosphate kinase [Arabidopsis thaliana], encoded by TH1 (AT1G22940); located in chloroplast; evidence: PMID 17174261, 15326535, 9700068, 10382260, 16826377, 16666289, 17696876. Note: The TH1 gene encodes a multifunctional, chloroplast-localized protein capable of catalyzing several sequential steps in thiamine (vitamin B1) biosynthesis. First, it leads to the production of 4-amino-2-methyl-5-(diphosphooxymethyl)pyrimidine (HMP-PP) the pyrimidine heterocyclic subunit of thiamine. Then it catalyzes the condensation of HMP-PP and 4-methyl-5-(2-phosphooxyethyl)thiazole (HET-P) to form thiamine phosphate (TMP) [PMID 17174261, 16666289]. TH1 can also phosphorylate 4-amino-2-methyl-5-pyrimidinemethanol (HMP), to generate HMP-P, but the biological relevance of this reaction remains unknown because the THIC enzyme can produce HMP-P directly from the 5-amino-1-(5-phospho-β-D-ribosyl)imidazole (AIR) precursor. th1 mutants are thiamine auxotrophs that remain incapable of producing TMP even when supplied with exogenous HMP-PP or HET-P [PMID 16666289, 17174261]. Because vitamin B1 is a required cofactor for many enzymes involved in primary metabolism, TH1, a single copy enzyme, is essential for viability. TH1 in Arabidopsis and other plants differs from related biosynthetic enzymes in E.coli and yeast. Three different proteins provide the comparable kinase (PdxK, ThiD) and pyrophosphorylase (ThiE) activities in E.coli (rev. in ). Meanwhile, S. cerevisiae has a bifunctional enzyme, but, instead of combining an N-terminal HMP-P kinase and with a C-terminal TMPPase activity like TH1, the yeast enzyme (Thi6) brings together an N-terminal TMPPase activity with a C-terminal HET kinase activity (rev in ). TMPPase activity was first associated with a ~100 kD peak isolated purified from Arabidopsis extracts using gel filtration, but the predicted molecular weight of the TH1 monomer is ~56 kD. Studies on the Zea mays homolog thi3 suggest that it may exist as a dimer. Further experiments will be needed to determine whether TH1 is enzymatically active as a monomer or part of a complex.
   enzyme: 4-amino-2-methyl-5-hydroxymethylpyridine phosphate kinase [Zea mays], encoded by Zm00001d041829; evidence: PMID 17696876
[thiazole component of thiamine pyrophosphate biosynthesis III]
3. glycine + a [protein]-L-cysteine + NAD+ => ADP-5-ethyl-4-methylthiazole-2-carboxylate + nicotinamide + a [protein]-2-aminoprop-2-enoate + 3 H2O + 2 H+ (EC 2.4.2.60; RXNQT-4300)
   no enzyme is linked to this step in the database
4. ADP-5-ethyl-4-methylthiazole-2-carboxylate + H2O => AMP + 4-methyl-5-(2-phosphooxyethyl)thiazole + CO2 + H+ (RXNQT-4301)
   no enzyme is linked to this step in the database
[thiamine pyrophosphate biosynthesis IV (eukaryotes)]
5. 4-methyl-5-(2-phosphooxyethyl)thiazole + 4-amino-2-methyl-5-(diphosphooxymethyl)pyrimidine + H+ => thiamine phosphate + pyrophosphate (EC 2.5.1.3; THI-P-SYN-RXN)
   enzyme: thiamin monophosphate pyrophosphorylase [Arabidopsis thaliana], encoded by TH1 (AT1G22940); located in chloroplast; evidence: PMID 17174261, 15326535, 9700068, 10382260, 16826377, 16666289, 17696876. Note: The TH1 gene encodes a multifunctional, chloroplast-localized protein capable of catalyzing several sequential steps in thiamine (vitamin B1) biosynthesis. First, it leads to the production of 4-amino-2-methyl-5-(diphosphooxymethyl)pyrimidine (HMP-PP) the pyrimidine heterocyclic subunit of thiamine. Then it catalyzes the condensation of HMP-PP and 4-methyl-5-(2-phosphooxyethyl)thiazole (HET-P) to form thiamine phosphate (TMP) [PMID 17174261, 16666289]. TH1 can also phosphorylate 4-amino-2-methyl-5-pyrimidinemethanol (HMP), to generate HMP-P, but the biological relevance of this reaction remains unknown because the THIC enzyme can produce HMP-P directly from the 5-amino-1-(5-phospho-β-D-ribosyl)imidazole (AIR) precursor. th1 mutants are thiamine auxotrophs that remain incapable of producing TMP even when supplied with exogenous HMP-PP or HET-P [PMID 16666289, 17174261]. Because vitamin B1 is a required cofactor for many enzymes involved in primary metabolism, TH1, a single copy enzyme, is essential for viability. TH1 in Arabidopsis and other plants differs from related biosynthetic enzymes in E.coli and yeast. Three different proteins provide the comparable kinase (PdxK, ThiD) and pyrophosphorylase (ThiE) activities in E.coli (rev. in ). Meanwhile, S. cerevisiae has a bifunctional enzyme, but, instead of combining an N-terminal HMP-P kinase and with a C-terminal TMPPase activity like TH1, the yeast enzyme (Thi6) brings together an N-terminal TMPPase activity with a C-terminal HET kinase activity (rev in ). TMPPase activity was first associated with a ~100 kD peak isolated purified from Arabidopsis extracts using gel filtration, but the predicted molecular weight of the TH1 monomer is ~56 kD. Studies on the Zea mays homolog thi3 suggest that it may exist as a dimer. Further experiments will be needed to determine whether TH1 is enzymatically active as a monomer or part of a complex.
   enzyme: 4-amino-2-methyl-5-hydroxymethylpyridine phosphate kinase [Zea mays], encoded by Zm00001d041829; evidence: PMID 17696876
6. thiamine phosphate + H2O => thiamine + phosphate (EC 3.1.3.100; RXNQT-4191)
   enzyme: thiamine monophosphate phosphatase [Arabidopsis thaliana], encoded by AT4G29530. Note: TMP phosphatase activity has been detected in partially purified Arabidopsis extracts. Gel filtration fractionation indicates that the protein associated with this activity has a low molecular weight (~10 kD) [PMID 16666289].
7. thiamine + ATP => H+ + thiamine pyrophosphate + AMP (EC 2.7.6.2; THIAMIN-PYROPHOSPHOKINASE-RXN)
   enzyme: thiamin pyrophosphokinase [Arabidopsis thaliana], encoded by TPK1 (AT1G02880); located in cytosol. Note: TPK1 is a cytosolic protein capable converting thiamine to TPP, the active form of vitamin B1 [PMID 17611796]. A close homolog, TPK2 (see thiamine pyrophosphokinase 2), performs a redundant function in Arabidopsis. Knocking out either one of these enzymes individually does not affect plant growth and development. But, plants that lack both TPK1 and TPK2 are thiamin auxotrophs that have a seedling lethal phenotype on unsupplemented media [PMID 17611796]. TPK1 and TPK2 are both active in the pH range of 6-8, with optimal activity at pH 7. TPK1 (45 ° C) has a higher optimal temperature than TPK2 (37 ° C), and TPK1 can also withstand higher temperatures than TPK2, which completely loses activity by 50 ° C. TPK1 (Km = 0.96 μm) has a slightly higher affinity for free thiamine than TPK2 (Km = 1.28 μm), but a slightly lower Vmax (8.4 vs. 9.6 pmol/sec). Neither enzyme has thiamine kinase activity, since they do not form thiamine phosphate in the presence of thiamine. They also do not phosphorylate TMP confirming that thiamine is their preferred substrate and that they add a diphosphate to it [PMID 17611796]. TPK1 and TPK2 show relatively similar mRNA expression patterns, with the highest level of expression in leaves. But, TPK1 is expressed at a notably higher level than TPK2 in the roots [PMID 17611796].
   enzyme: thiamin pyrophosphokinase [Arabidopsis thaliana], encoded by TPK2 (AT2G44750); located in cytosol. Note: TPK2 is a cytosolic protein capable converting thiamine to TPP, the active form of vitamin B1 [PMID 17611796]. A close homolog, TPK1 (see thiamine pyrophosphokinase 1), performs a redundant function in Arabidopsis. Knocking out either one of these enzymes individually does not affect plant growth and development. But, plants that lack both TPK1 and TPK2 are thiamin auxotrophs that have a seedling lethal phenotype on unsupplemented media [PMID 17611796]. TPK1 and TPK2 are both active in the pH range of 6-8, with optimal activity at pH 7. TPK1 (45 ° C) has a higher optimal temperature than TPK2 (37 ° C), and TPK1 can also withstand higher temperatures than TPK2, which completely loses activity by 50 ° C. TPK1 (Km = 0.96 μm) has a slightly higher affinity for free thiamine than TPK2 (Km = 1.28 μm), but a slightly lower Vmax (8.4 vs. 9.6 pmol/sec). Neither enzyme has thiamine kinase activity, since they do not form thiamine phosphate in the presence of thiamine. They also do not phosphorylate TMP confirming that thiamine is their preferred substrate and that they add a diphosphate to it [PMID 17611796]. TPK1 and TPK2 show relatively similar mRNA expression patterns, with the highest level of expression in leaves. But, TPK1 is expressed at a notably higher level than TPK2 in the roots [PMID 17611796].

Genes (6): ThiC, TH1, Zm00001d041829, AT4G29530, TPK1, TPK2
